# ACAT2
Organism: Homo sapiens
Identifier: Q9BWD1
Protein name: Acetyl-CoA acetyltransferase, cytosolic

Regulation collected from pathway and interaction resources:
CSNK2A1 (Casein kinase II subunit alpha) acts on ACAT2 [HPRD, PhosphoPoint; PMID 16331323]
HNF1B (Hepatocyte nuclear factor 1-beta) acts on ACAT2 [SPIKE; PMID 15961790]
HNF1A (Hepatocyte nuclear factor 1-alpha) induces transcription of ACAT2 [ExTRI, NTNU.Curated, TFactS, TRRUST, DoRothEA confidence D; PMID 15961790, 16274362, 19478207]
CDX2 (Homeobox protein CDX-2) induces transcription of ACAT2 [ExTRI, NTNU.Curated, TRRUST, DoRothEA confidence D; PMID 12518221, 16274362]
HNF4A (Hepatocyte nuclear factor 4-alpha) induces transcription of ACAT2 [ExTRI, NTNU.Curated, PAZAR, TRRUST, DoRothEA confidence A; PMID 19478207, 22155889]
AR (Androgen receptor) regulates transcription of ACAT2 [HTRIdb; PMID 20610535]
FOXO1 (Forkhead box protein O1) represses transcription of ACAT2 [TFactS; PMID 16492665]
NR0B2 (Nuclear receptor subfamily 0 group B member 2) represses transcription of ACAT2 [ExTRI, NTNU.Curated; PMID 22155889]

Intercellular roles and location: intracellular, receptor